A model for d-galactose catabolism in A
Unique Regulatory Mechanism for d-Galactose Utilization in Aspergillus nidulans   . Ulla Christensen, et al. Appl Environ Microbiol. 2011 Oct;77(19):7084-7087. PMC3187109, F1

A model for d-galactose catabolism in A. nidulans and T. reesei as modified from reference . The Leloir metabolic pathway converts d-galactose to d-glucose-6-phosphate, while the alternative pathway converts d-galactose to d-fructose-6-phosphate. d-Glucose-6-phosphate and d-fructose-6-phosphate then enter glycolysis. The gene products are as follows: galE, galactokinase (AN4957); galD, galactose-1-phosphate uridyl transferase (AN6182); galF, UTP-glucose-1-phosphate uridyl transferase (AN9148); galG, UDP-galactose-4-epimerase (AN4727); pgmB, phosphoglucomutase (AN2867); ladA, l-arabinitol-4-dehydrogenase (AN0942); lxrA, l-xylulose reductase (AN10169); xdhA, xylitol dehydrogenase (AN9064); hxkA, hexokinase (AN7459).
